Candidate Homo sapiens genes, from OCR of the figure and alias matching: TLR4, TNF, NOD2, CXCL8, LARGE1

Caption: Schematic representation of the proposed mechanisms involved in the pathogenesis of Crohn’s disease. Damage to the mucosa allows penetration of gut contents including bacteria (brown ovals) into the bowel wall. The outcome depends upon the subsequent inflammatory response. A vigorous response leads to the secretion of high levels of IL-8 and TNF-α attracting large numbers of neutrophils, which phagocytose and digest the bacteria and foreign material. A weak inflammatory response predisposes to Crohn’s lesions because the foreign material is taken up by macrophages to form granulomata and foci of chronic inflammation. A naturally weak response can be boosted in the small bowel by MDP signaling through the CARD15 pathway of macrophages to induce them to produce IL-8. In the large bowel a similar role might be performed by Toll-like receptor-4 (TLR4). The predisposition to Crohn’s disease is greatly increased by a combination of a low innate inflammatory response coupled to failure of one of the compensatory mechanisms
Paper: Crohn’s Disease: an Immune Deficiency State. Daniel J. B. Marks, et al. Clin Rev Allergy Immunol. ;38(1):20-31. PMC4568313, Fig. 1
Pathway figure: Schematic representation of the proposed mechanisms involved in the pathogenesis of Crohn’s disease
